Transferred to 3.3.2.9 and 3.3.2.10
EC 3.3.2.3
Class: Hydrolases > Acting on ether bonds > Ether hydrolases

Comment:
  Transferred entry: epoxide hydrolase. Now known to comprise two enzymes, microsomal epoxide hydrolase (EC 3.3.2.9) and soluble epoxide hydrolase (EC 3.3.2.10)

History:
  EC 3.3.2.3 created 1978, modified 1999, deleted 2006
